# Methoxy polyethylene glycol-epoetin beta Drug Metabolism (SMP0128123)

Organism: Homo sapiens
Category: Metabolite Pathway / Metabolic

## Compounds and other labels in the diagram
Amino acids; Protein